SynGO synapse annotation of Rps20
GO-CAM causal activity model. Organism: Mus musculus.
Rationale: 14/5/2018 Pim rule: NAS_CPLX_1 rationale: Polyribosomes are present in dendritic spines (PMID:12165474, electron microscopy). RS20 is a generally accepted constituent of the ribosome. No functions of RS20 are known independent from the ribosomal complex. Inference to term 'ribosome (GO:0005840)' part_of 'postsynapse (GO:0098794)' is trivial. C_ref CC: PMID:12165474 (dendritic spine head) P_inf CC: SynGO ID #637 P_inf CC additional: - Biesemann et al.(2014), PMID:24413018, TableS1, prep:synapse - Distler et al.(2014), PMID:25211037, Table S1, prep:synapse Complex membership: RS20 protein is a fixed member of the 40S ribosomal subunit complex. - Shown in crystal structure (PMID:28138070, see Fig.1, name: us10) - GO annotations to 'structural constituent of ribosome' (ISO and IEA). Experimental description: Briefly adult mouse brains (2-16 months, 20 animals, 10 g wet weight) were homogenized ... p. 915
Gene products: Rps20

Annotated activities:
1. activity of Rps20 [PMID 16452087]
   occurs in: ribosome (part of postsynapse) [PMID 16452087]